Thiorphan
KEGG compound C01619

## Properties
Formula: C12H15NO3S
Exact mass: 253.0773
Mol weight: 253.32

## Cross-references
CAS: 76721-89-6
PubChem: 4771
NIKKAJI: J246.911A
